# Mexicanin E
KEGG compound C09503

[Properties]
Formula: C14H16O3
Exact mass: 232.1099
Mol weight: 232.27

[Classification]
Phytochemical compounds > Terpenoids > Sesquiterpenoids (C15) > Pseudoguaianolide

[Cross-references]
CAS: 5945-40-4
PubChem: 11694
KNApSAcK: C00003325
NIKKAJI: J15.718J
